RAC2 (Homo sapiens): relations recorded in Comparative Toxicogenomics Database
Pathway Commons computed the links between genes from records about chemicals. Many just mean that two genes share a chemical or a treatment in the cited papers.

RAC2 controls production of inositol phosphate [PMID 25903139, 27542411].
RAC2 has its expression controlled by NOG [PMID 27188386].
RAC2 has its state changed by AQP7 [PMID 11972053, 32406909]; AQP9 [PMID 11972053, 19341753, 32406909]; AS3MT [PMID 28537708, 32406909]; CTSL [PMID 23968587, 32406909]; GSTO1 [PMID 16930657, 32406909]; PNP [PMID 12928150, 19248796, 32406909]; SLCO1B1 [PMID 16479312, 32406909].
RAC2 is affected by (-)-epigallocatechin 3-gallate [PMID 31195006]; 17beta-estradiol [PMID 20660070]; 2-palmitoylglycerol [PMID 37199045]; 5-aza-2'-deoxycytidine [PMID 17145863, 23300844]; Arsenic [PMID 18414638]; Arsenic Trioxide [PMID 19128835, 26238599]; BKM120 [PMID 36139627]; CGP 52608 [PMID 28238834]; Copper [PMID 30911355]; N-Nitrosopyrrolidine [PMID 32234424]; N-methyl-4-phenylpyridinium [PMID 24810058]; Nicotine [PMID 23825647]; O-methyleugenol [PMID 32234424]; acrolein [PMID 32699268]; aflatoxin B1 [PMID 21641981, 22100608, 27153756]; all-trans-retinoic acid [PMID 17218384, 33167477]; alpha-pinene [PMID 32699268]; arsenite(3-) [PMID 32406909]; avobenzone [PMID 31016361]; benzo[a]pyrene [PMID 27901495, 32234424]; berberine [PMID 36070022]; bis(2-ethylhexyl) phthalate [PMID 31163220]; bisphenol A [PMID 33376534]; bortezomib [PMID 20977926]; butan-1-ol [PMID 29432896].
RAC2 is affected by butanal [PMID 26079696]; cadmium atom [PMID 22562489]; cadmium dichloride [PMID 26238599]; caffeine [PMID 31195006]; chelator [PMID 30911355]; cisplatin [PMID 23300844, 27594783]; copper(II) sulfate [PMID 19549813]; crocidolite asbestos [PMID 37147272]; cyproconazole [PMID 26238599]; diazinon [PMID 22964155]; disodium selenite [PMID 18175754]; diuron [PMID 35967413]; dorsomorphin [PMID 27188386]; doxorubicin [PMID 29803840]; entinostat [PMID 26272509, 27188386]; formaldehyde [PMID 27664576]; isotretinoin [PMID 20436886]; ivermectin [PMID 32959892]; methyl methanesulfonate [PMID 23649840]; nickel atom [PMID 24768652, 25583101]; niclosamide [PMID 36318118]; ozone [PMID 32699268]; panobinostat [PMID 26272509, 27188386]; pentanal [PMID 26079696]; potassium chromate [PMID 22714537].
RAC2 is affected by progesterone [PMID 20660070]; simvastatin [PMID 20045437]; sotorasib [PMID 36139627]; temozolomide [PMID 31758290]; trametinib [PMID 36139627]; triadimefon [PMID 26238599]; trichostatin A [PMID 24935251, 26238599]; tris(2-butoxyethyl) phosphate [PMID 29024780]; valproic acid [PMID 23179753, 24383497, 24935251, 25979313, 26238599, 26272509 and 2 more]; volatile organic compound [PMID 32699268].
RAC2 is in a complex with CYBB [PMID 14681455, 16326715, 24598074, 27048830]; G3BP1; NCF1 [PMID 14681455, 16326715, 24598074, 27048830]; NCF2 [PMID 14681455, 16326715, 24598074, 27048830]; PLCG1; PLCG2; RORA.